penicillin-binding protein 1
KEGG ortholog K12552
Symbol: pbpA
EC: 3.4.-.-

Pathways
* Peptidoglycan biosynthesis (map00550)
* Metabolic pathways (map01100)
* beta-Lactam resistance (map01501)

Functional classification
* KEGG Orthology (KO) > Brite Hierarchies > Protein families: metabolism > Peptidoglycan biosynthesis and degradation proteins
* Peptidoglycan biosynthesis and degradation proteins > Peptidoglycan biosynthesis and degradation > DD-Transpeptidase (Class B PBP)

Cross-references
* COG: COG0768
* GO: 0008658

References
* Fuller E et al. Beta-lactam resistance in Staphylococcus aureus cells that do not require a cell wall for integrity. Antimicrob Agents Chemother 49:5075-80 (2005) doi:10.1128/AAC.49.12.5075-5080.2005
